Pathway figure: GRK2 in breast cancer [37, 130–132]: growth factors, estrogen, and other substances activate RTKs (such as EGFR/HER2) and ER-related signaling pathways
Paper: Regulation of G protein-coupled receptor kinase 2 and its role in tumors. Chenmin Liu, et al. J Transl Med. 2026;24(NA). PMC12892777, F5
Automatic matches of the figure's words to Homo sapiens gene names (unchecked): PIN1, GRK2, HDAC6, EGFR

Caption: The role of GRK2 in breast cancer [37, 130–132]: growth factors, estrogen, and other substances activate RTKs (such as EGFR/HER2) and ER-related signaling pathways. After the upregulation of GRK2 protein, it coordinates with pathways like PI3K/AKT and RAS/ERK through phosphorylation, interaction with HDAC6, and regulation of Pin1. This process promotes cell proliferation and survival, inhibits apoptosis and cell cycle arrest, and ultimately drives tumor progression
